Caption: Dual mechanisms of aristolochic acid (AA) in hepatocarcinogenesis. The left panel illustrates the genotoxic pathway: AA is metabolically activated by NQO1 and CYP450 enzymes to form a cyclic nitrenium ion, which binds to DNA to generate persistent dA-AAI adducts. These adducts induce mutations in H-ras and p53, leading to uncontrolled cell proliferation. A novel link between p53 mutation and ferroptosis inhibition is also depicted. The right panel illustrates the non-genotoxic/inflammatory pathway: AA triggers the release of pro-inflammatory cytokines (IL-6, TNF-α) from hepatocytes and immune cells, activating NF-κB signaling. NF-κB promotes cell proliferation, anti-apoptosis, and epithelial–mesenchymal transition (EMT). Both pathways converge to promote hepatocellular carcinoma (HCC) development, with synergistic effects between genotoxicity and inflammation
Paper: Aristolochic Acid and Hepatocellular Carcinoma: A Critical Review of Genotoxic and Inflammatory Mechanisms. Yupeng Wang, et al. Int J Mol Sci. 2026 Jun;27(11). PMC13256131, F2
Pathway figure: Dual mechanisms of aristolochic acid (AA) in hepatocarcinogenesis
